Reaction: Acyl-CoA + 2-Acyl-sn-glycero-3-phosphocholine <-> Coenzyme A + Phosphatidylcholine (SABIO-RK)